BRG1 regulon (part 1 of 4)
Candida albicans SC5314, YEASTRACT+

Systematic name: C1_05140W_A
Product: GATA-type transcription factor BRG1
Targets: 5388 genes: 280 with DNA binding evidence, 5369 with expression evidence, 261 with both
Sign: positive means that the factor raises the gene's expression

Chip-on-chip (direct evidence; PMID 22536157). Strain SC5314. Condition: Growth at 37oC. Genes bound (3):
ALS3, ECE1, HWP1

Chip-on-chip (direct evidence; PMID 23236295). Strain SC5314. Condition: Hyphal growth. Genes bound (4):
BRG1, EFG1, NRG1, TEC1

Chip-on-chip (direct evidence; PMID 22265407). Strain SC5314. Condition: Biofilm. Genes bound (277):
AAF1, AAT22, ACS1, ADE2, ADR1, AGA1, AGP2, AGP3, AHR1, ALG6, ALS1, ALS4, ALS6, ALS7, ALS9, BCR1, BMT1, BMT7, BRG1, BUD20, BUD5, C1_00530C_A, C1_01950C_A, C1_02730W_A, C1_03430W_A,
C1_03870C_A, C1_03880C_A, CIS308, C1_04990C_A, C1_05150C_A, C1_05520W_A, C1_05930C_A, C1_06320W_A, C1_06350W_A, C1_07640C_A, C1_07650W_A, C1_07990C_A, C1_09540W_A, C1_10140C_A, C1_10580C_A, C1_10840C_A, C1_10850W_A, C1_11080W_A, CWP419, C1_13330C_A, ZMS1, C1_14350W_A, C2_01750C_A, MNN42, C2_03700W_A,
C2_03950W_A, C2_05570C_A, C2_05580W_A, C2_05640W_A, IRF1, RHA1, C2_09880C_A, C3_01020W_A, C3_02660W_A, C3_02750W_A, C3_03340C_A, C3_03460C_A, C3_03470W_A, QCR6, C3_04730C_A, C3_04840C_A, C3_05160C_A, C3_05440C_A, C3_05450C_A, C3_05460W_A, C3_05510W_A, C3_05990C_A, C3_06830C_A, C3_06950W_A, C3_07170C_A,
C3_07550C_A, C4_00750C_A, C4_02510W_A, C4_02720C_A, C4_02740W_A, C4_04010W_A, C4_04020C_A, C4_04670C_A, C4_04860W_A, C4_05900C_A, C4_06420W_A, C4_06740C_A, C5_00510W_A, UBC13, C5_01090C_A, C5_01110W_A, OPY1, SRG1, C5_03140C_A, C5_03150W_A, C5_04050W_A, C5_04140W_A, C6_00290W_A, C6_00490W_A, C6_00800C_A,
C6_03360C_A, C6_03370W_A, C6_03470W_A, C6_03600C_A, C6_03880W_A, C6_04190C_A, C7_00420C_A, C7_00430W_A, C7_00630C_A, C7_00880C_A, C7_01430C_A, C7_01440W_A, C7_02260W_A, C7_02280W_A, C7_04210C_A, CAN1, CDR11, CDR3, CHT2, CLN3, CPH1, CRD2, CRP1, CRZ2, CR_00040C_A,
CR_00130C_A, CR_00310C_A, CR_01440C_A, CR_02630C_A, CR_04680C_A, CR_04710W_A, CR_05580C_A, CR_05800C_A, CR_05880W_A, CR_06140W_A, CR_06450W_A, CR_07480W_A, CR_07570W_A, CR_09390C_A, CR_09410W_A, CR_09620C_A, CSP37, CSR1, CTA4, CUP9, CYC3, CZF1, DAP2, DBF2, DEF1,
DIP5, ECM22, ECM33, EFG1, FAA4, FAD2, FAD3, FCR1, FCR3, FCY2, FCY23, FET31, FET34, FGR17, FLO8, FRE10, FRP3, FTR1, GAC2, GAL1, GAL10, GAL102, GAL7, GAP4, GCY1,
GDS1, GIG1, GPD2, GPM2, GRF10, GRP2, GSC1, GSL1, GUT2, HAP41, HGT1, HGT10, HGT12, HGT2, HGT7, HIP1, HIT1, HMT1, IFD6, IFF8, IHD1, INO2, ISU1, ISW2, JEN2,
LDG3, LIP5, LPI9, MDR1, MET10, MIG1, MIT1, MNN12, MOH1, MSB2, NRG1, NRP1, OP4, OPT7, OSH3, OYE23, PGA13, PGA16, PGA31, PGA49, PGA61, PHO87, PIR1, PMA1, PSA2,
PTH2, PTR22, RAX2, RBD1, RBE1, RBR1, RBR2, RBT4, REP1, RFG1, RHB1, RHD1, RIM101, RIM8, RME1, RNR3, SAP2, SAP4, SAP7, SCH9, SFL1, SFL2, SFP1, SIM1, SMM1,
SOK1, SPO75, SSA2, SSN6, SSZ1, STP2, SUL2, TCC1, TEC1, TOP1, TRY5, TYE7, UME6, URA2, VCX1, WOR1, WOR2, WOR3, WOR4, YHB1, YIM1, YNK1, YWP1, ZCF1, ZCF21,
ZCF31, ZRT2

RT-PCR - wt vs TF mutant (indirect evidence; PMID 25001410). Strain SC5314. Condition: Spider medium at 37oC. Genes positively regulated (1):
ACE2

NanoString wt vs TF mutant (indirect evidence; PMID 27935965). Strain SC5314. Condition: YPD growth, 37.C. Genes positively regulated (5):
ALS3, ECE1, HWP1, IHD1, RBT1

NanoString wt vs TF mutant (indirect evidence; PMID 27935965). Strain SC5314. Condition: YPD growth, 37.C, 4h. Genes positively regulated (5):
ALS3, ECE1, HWP1, IHD1, RBT1

RT-PCR - wt vs TF mutant (indirect evidence; PMID 28787458). Strain SN152. Condition: YPD agar at 37.C in 5% CO2. Genes positively regulated (1):
IDH1

RT-PCR - wt vs TF mutant (indirect evidence; PMID 28793308). Strain SN250. Condition: 48h biofilm. Genes positively regulated (1):
ROB1

RT-PCR - wt vs TF mutant (indirect evidence; PMID 29318385). Strain SC5314. Condition: Biofilm-inducing media YETS. Genes positively regulated (2):
ALS1, C1_01510W_A

RT-PCR - wt vs TF mutant (indirect evidence; PMID 29485686). Strain SC5314. Condition: log cells - SC galactose medium + 50 mM GlcNAc, 3.5h at 37.C. Genes positively regulated (2):
ECE1, HWP1

RT-PCR - wt vs TF mutant (indirect evidence; PMID 29485686). Strain BWP17. Condition: Hyphal growth at 37.C (50 mM GlcNAc for 3.5h). Genes positively regulated (2):
ECE1, HWP1

RT-PCR - wt vs TF mutant (indirect evidence; PMID 29485686). Strain SC5314. Condition: log cells - SC galactose medium + 50 mM GlcNAc, 3.5h at 37.C. Genes negatively regulated (1):
NRG1

RT-PCR - wt vs TF mutant (indirect evidence; PMID 29485686). Strain BWP17. Condition: Hyphal growth at 37.C (50 mM GlcNAc for 3.5h). Genes negatively regulated (1):
NRG1

RT-PCR - wt vs TF mutant (indirect evidence; PMID 29485686). Strain BWP17. Condition: Hyphal growth at 37.C (pH 7.0 for 3.5h). Genes negatively regulated (1):
NRG1

RT-PCR - wt vs TF mutant (indirect evidence; PMID 29485686). Strain BWP17. Condition: Hyphal growth at 37.C (10% serum for 3.5h). Genes negatively regulated (1):
NRG1

RT-PCR - wt vs TF overexpression (indirect evidence; PMID 29485686). Strain BWP17. Condition: SC galactose medium growth at 37.C for 3.5h. Genes negatively regulated (1):
NRG1

RT-PCR - wt vs TF mutant (indirect evidence; PMID 30870623). Strain SN250. Condition: Murine model large intestine colonization for 10 days. Genes positively regulated (1):
SAP6

NanoString wt vs TF mutant (indirect evidence; PMID 31116789). Strain P7055. Condition: Hyphal growth (RPMI + 10% serum at 37°C for 4 hours). Genes positively regulated (3):
AGO1, CSR1, SOD5

NanoString wt vs TF mutant (indirect evidence; PMID 31116789). Strain SC5314. Condition: Hyphal growth (RPMI + 10% serum at 37°C for 4 hours). Genes positively regulated (13):
ALS3, C3_01540W_A, DDR48, ECE1, ECM331, FAV2, HWP1, HYR1, IHD1, KIP4, SAP4, SAP5, SAP6

NanoString wt vs TF mutant (indirect evidence; PMID 31116789). Strain P57055. Condition: Hyphal growth (RPMI + 10% serum at 37°C for 4 hours). Genes negatively regulated (4):
CIT1, GCA2, PGA48, SAP2

NanoString wt vs TF mutant (indirect evidence; PMID 31116789). Strain P76067. Condition: Hyphal growth (RPMI + 10% serum at 37°C for 4 hours). Genes negatively regulated (3):
GAP2, PGA17, SCW4

NanoString wt vs TF mutant (indirect evidence; PMID 31116789). Strain P75010. Condition: Hyphal growth (RPMI + 10% serum at 37°C for 4 hours). Genes negatively regulated (1):
GPD2

NanoString wt vs TF mutant (indirect evidence; PMID 31116789). Strain P76067. Condition: Hyphal growth (RPMI + 10% serum at 37°C for 4 hours). Genes positively regulated (6):
PGA13, PGA34, PRA1, RCT1, UME6, ZRT101

NanoString wt vs TF mutant (indirect evidence; PMID 31116789). Strain P75010. Condition: Hyphal growth (RPMI + 10% serum at 37°C for 4 hours). Genes positively regulated (1):
RFG1

RT-PCR – WT vs TF mutant (indirect evidence; PMID 33389485). Strain SC5314. Condition: YPD + 10% serum at 37oC. Genes negatively regulated (1):
HSP90

RT-PCR - wt vs TF mutant (indirect evidence; PMID 33389485). Strain SC5314. Condition: YPD + 10% serum at 37oC. Genes negatively regulated (1):
HSP90

NanoString wt vs TF mutant (indirect evidence; PMID 31116789). Strain SC5314. Condition: Hyphal growth (RPMI + 10% serum at 37°C for 4 hours). Genes negatively regulated (56):
ALS1, ALS2, ALS4, ALS6, ALS9, AOX2, ARG1, C1_05160C_A, C1_05540C_A, C1_08610C_A, C1_10950C_A, C1_11320C_A, C2_07630C_A, C5_03510C_A, C6_03370W_A, CAT1, CHT2, CHT3, CUP9, ELF1, ENA21, FRP1, FRP2, GAL1, GCN4,
GPD1, HTA1, HTA2, IFD6, NDT80, NRG1, PGA25, PGA53, PHO89, PIR1, POL1, RBR2, RBT1, RHR2, RNR22, RPN4, RTA3, SAP1, SAP9, SCW11, SOD4, SOD6, SSB1, STF2, TPK1,
TPK2, TRX1, TYE7, YHB1, YWP1, ZCF1

RNA-seq analysis - WT vs TF Deletion (indirect evidence; PMID 38091321). Strain CAY11942. Condition: Grown overnight in YPD at 30°C. Overnight cultures were diluted 1:30 into Spider medium and grown at 37°C for 6 h. Transcription factor gene deletion. Genes positively regulated (1996):
AAF1, AAP1, AAT1, AAT22, ABP140, ABP2, ACC1, ACE2, ACH1, ACS1, ACS2, ADE12, ADE13, ADE17, ADE2, ADE4, ADE5,7, ADE6, ADE8, ADK1, ADO1, ADR1, AFG3, VIP1, AGC1,
AGE2, AGP2, AHA1, AHR1, AIP2, AKR1, ALA1, ALD5, ALG11, ALG5, ALG6, ALG7, ALG8, ALG9, ALO1, ALP1, ALR1, ALS1, ALS3, ALS5, ANP1, ANT1, APA2, APL2, APM1,
APN2, ARC1, ARD, ARF1, ARF2, ARF3, ARG81, ARL1, ARO10, ARO7, ARP4, ARP9, ARR3, ARX1, ASC1, ASG7, ASM3, ASN1, ATO1, ATO2, ATO6, ATP16, ATP19, AUR1, AVT1,
AXL2, BAS1, BCR1, BEM1, BEM2, BEM3, BFA1, BFR1, BGL2, BGL22, BLP1, BMS1, BMT6, BNA4, BNI4, BOI2, BRG1, BRN1, BUD14, BUD16, BUD22, BUD5, BUD6, BUD7, BZZ1,
C1_00090W_A, C1_00100C_A, C1_00160C_A, C1_00330C_A, C1_00410C_A, C1_00420W_A, C1_00510W_A, C1_00530C_A, C1_00540C_A, C1_00810W_A, C1_00830W_A, C1_00880W_A, C1_00920W_A, C1_01130W_A, C1_01210W_A, C1_01250W_A, C1_01290C_A, HOT1, C1_01470W_A, C1_01510W_A, C1_01580W_A, C1_01590C_A, C1_01680C_A, C1_01710W_A, C1_01940C_A,
C1_01950C_A, C1_02040C_A, C1_02240W_A, C1_02270C_A, C1_02290C_A, C1_02300W_A, C1_02330C_A, C1_02370C_A, C1_02410C_A, C1_02430C_A, PMP5, C1_02730W_A, C1_02760W_A, C1_02800W_A, C1_02850W_A, C1_02890C_A, C1_03170C_A, C1_03180W_A, ARP7, C1_03370W_A, C1_03490W_A, C1_03620C_A, C1_03790C_A, C1_03870C_A, C1_04040C_A,
BST1, C1_04490W_A, C1_04530C_A, C1_04580C_A, C1_04590W_A, C1_04600C_A, C1_04620W_A, NEO1, C1_04640W_A, C1_04710C_A, C1_04720W_A, C1_04780C_A, C1_04820C_A, C1_04910C_A, C1_05160C_A, C1_05520W_A, C1_05610W_A, C1_05630C_A, C1_05720W_A, C1_05790W_A, C1_05800C_A, C1_05900W_A, C1_05920W_A, C1_05950C_A, C1_05980W_A,
SKY1, C1_06190C_A, C1_06250W_A, C1_06270W_A, C1_06320W_A, C1_06350W_A, C1_06420C_A, C1_06440C_A, C1_06470W_A, C1_06480C_A, C1_06510C_A, C1_06760C_A, C1_06820W_A, C1_06840C_A, C1_06890C_A, C1_06970C_A, C1_06980C_A, C1_07060C_A, C1_07130C_A, C1_07160C_A, C1_07220W_A, C1_07340W_A, C1_07360W_A, C1_07390W_A, C1_07450W_A,
C1_07470C_A, C1_07490C_A, C1_07510W_A, C1_07640C_A, C1_07660W_A, C1_07690C_A, C1_07790C_A, C1_07840W_A, C1_07850C_A, C1_07980C_A, C1_08110W_A, C1_08350C_A, C1_08520C_A, YPK1, C1_08610C_A, C1_08730W_A, C1_08900W_A, C1_08920W_A, C1_09040C_A, C1_09110W_A, MNN47, C1_09220W_A, C1_09320C_A, C1_09330W_A, EFR3,
C1_09430W_A, C1_09440W_A, C1_09540W_A, C1_09550W_A, C1_09710C_A, C1_09780C_A, C1_09840C_A, C1_10140C_A, C1_10190W_A, C1_10200C_A, C1_10350C_A, C1_10440W_A, C1_10580C_A, C1_10620W_A, C1_10630C_A, C1_10880W_A, C1_10950C_A, C1_10970W_A, C1_11080W_A, C1_11110C_A, C1_11270W_A, C1_11410C_A, C1_11430W_A, C1_11610C_A, C1_11670W_A,
C1_11690W_A, C1_11720W_A, C1_11730W_A, C1_11770C_A, C1_11850W_A, C1_11860W_A, C1_11900C_A, C1_11930W_A, POM1, C1_12250C_A, C1_12350W_A, C1_12470W_A, C1_12660W_A, C1_12680W_A, C1_12710C_A, C1_12740W_A, C1_12760W_A, RIB7, C1_12820C_A, C1_12900W_A, C1_12910W_A, C1_13010W_A, C1_13060C_A, C1_13100W_A, C1_13330C_A,
C1_13370W_A, C1_13560W_A, C1_13750C_A, C1_13810W_A, C1_13820C_A, ZMS1, C1_14080W_A, C1_14090W_A, RSC8, C1_14330W_A, C1_14450C_A, C1_14500C_A, C1_14520W_A, C2_00060C_A, C2_00410C_A, C2_00650W_A, C2_00700W_A, C2_00790C_A, C2_00840W_A, C2_01070W_A, C2_01160W_A, VPS54, C2_01240C_A, NRI1, C2_01420C_A,
C2_01530C_A, C2_01630W_A, C2_01750C_A, C2_01860C_A, C2_01920C_A, C2_02020W_A, C2_02170W_A, ZRC1, C2_02270C_A, C2_02390W_A, C2_02540W_A, C2_02650C_A, C2_02720W_A, C2_02820C_A, C2_02920W_A, C2_02960C_A, C2_03000C_A, C2_03130W_A, C2_03410W_A, C2_03420C_A, C2_03560C_A, C2_03910C_A, SNF6, C2_04000C_A, C2_04080W_A,
C2_04120C_A, C2_04160W_A, C2_04180C_A, RIM111, C2_04300C_A, CWR1, TIF33, C2_04570W_A, C2_04610C_A, C2_04620W_A, C2_04790C_A, C2_05040C_A, C2_05050C_A, C2_05160C_A, C2_05270W_A, C2_05300C_A, C2_05330C_A, C2_05520W_A, SNP1, C2_05570C_A, C2_05580W_A, C2_05640W_A, C2_05670C_A, C2_05710C_A, C2_05750W_A,
C2_05770W_A, C2_05830C_A, C2_05840W_A, C2_06090W_A, C2_06200C_A, C2_06320W_A, C2_06440C_A, C2_06520C_A, C2_06530W_A, C2_06570C_A, C2_06850W_A, C2_07010W_A, C2_07030C_A, C2_07190C_A, C2_07220W_A, C2_07290W_A, C2_07370W_A, C2_07610C_A, C2_07650C_A, C2_07680W_A, C2_07720C_A, C2_08020C_A, C2_08100W_A, C2_08180C_A, YCK22,
C2_08330W_A, C2_08420W_A, C2_08530C_A, C2_08700C_A, C2_08840W_A, C2_08850C_A, FPK1, IRF1, C2_08910C_A, C2_09000C_A, C2_09050C_A, C2_09070C_A, C2_09180W_A, C2_09290W_A, C2_09420W_A, RHA1, C2_09500W_A, C2_09510C_A, C2_09570C_A, C2_09610W_A, C2_09660W_A, C2_09870W_A, C2_09880C_A, PPR7, UBP8,
C2_10160W_A, C2_10170C_A, C2_10200W_A, MET32, MIG2, C2_10670W_A, C2_10740C_A, C2_10820C_A, C2_10850C_A, C3_00130C_A, C3_00450C_A, C3_00470W_A, C3_00590W_A, C3_00640W_A, C3_00660W_A, C3_00680C_A, C3_00730W_A, C3_00790W_A, C3_00830C_A, C3_00840C_A, C3_00950C_A, NDU1, C3_01020W_A, C3_01060W_A, MNE1,
C3_01120W_A, C3_01150C_A, C3_01190C_A, C3_01260C_A, C3_01310W_A, C3_01510W_A, C3_01520C_A, C3_01560W_A, C3_01690W_A, SCM3, C3_01800C_A, C3_01850W_A, PAL1, C3_02020W_A, C3_02030W_A, PSP2, C3_02180C_A, C3_02210C_A, C3_02270W_A, C3_02330C_A, C3_02350W_A, C3_02390W_A, C3_02710W_A, C3_02720W_A, C3_02790W_A,
NSG2, C3_03080W_A, C3_03100C_A, C3_03110W_A, DNF1, MSL5, C3_03370C_A, C3_03440C_A, C3_03770C_A, C3_04120C_A, SNU13, C3_04590W_A, C3_04630W_A, C3_04740C_A, C3_05120C_A, C3_05140C_A, C3_05150W_A, C3_05160C_A, C3_05250C_A, C3_05280C_A, C3_05400C_A, C3_05450C_A, C3_05460W_A, C3_05680W_A, C3_05750C_A,
C3_05760W_A, C3_05950W_A, C3_06050C_A, C3_06140W_A, C3_06160C_A, C3_06370C_A, C3_06390W_A, C3_06400C_A, C3_06420C_A, C3_06530W_A, C3_06560W_A, C3_06610W_A, C3_06700C_A, C3_06740W_A, C3_06830C_A, C3_06950W_A, C3_06970W_A, C3_07030C_A, C3_07170C_A, C3_07290W_A, C3_07390C_A, C3_07400W_A, C3_07420W_A, C3_07430W_A, C3_07540C_A,
C3_07700W_A, C3_07900C_A, C3_07920W_A, C4_00230W_A, C4_00460C_A, C4_00470C_A, C4_00660W_A, YPP1, C4_00800W_A, C4_00820W_A, C4_00840W_A, C4_00860C_A, C4_01220C_A, C4_01230C_A, C4_01240C_A, C4_01280C_A, C4_01290W_A, C4_01300W_A, C4_01420W_A, C4_01560C_A, C4_01660W_A, C4_01710C_A, C4_01720C_A, C4_01800W_A, C4_01860C_A,
C4_01990W_A, C4_02170C_A, C4_02260C_A, C4_02420C_A, C4_02430W_A, C4_02510W_A, C4_02740W_A, C4_02770C_A, C4_02780W_A, C4_02850W_A, C4_02920W_A, C4_02930W_A, C4_03040W_A, C4_03080W_A, C4_03170W_A, C4_03190W_A, AIF1, C4_03410W_A, C4_03460C_A, C4_03480C_A, C4_03530W_A, C4_03580W_A, C4_03600C_A, C4_03680C_A, C4_03690C_A,
C4_03700W_A, C4_03720C_A, C4_03730C_A, C4_03740W_A, C4_03750C_A, C4_03830W_A, C4_03860C_A, C4_03870C_A, C4_03880W_A, C4_03930C_A, C4_04130W_A, C4_04180C_A, C4_04240C_A, C4_04380C_A, C4_04390W_A, C4_04500C_A, C4_04520W_A, C4_04560C_A, C4_04660C_A, C4_04720W_A, C4_04760C_A, C4_04800W_A, C4_04810C_A, C4_04820C_A, C4_04980W_A,
C4_05010W_A, PIS1, C4_05230C_A, C4_05250W_A, C4_05260W_A, C4_05330C_A, C4_05850C_A, C4_05900C_A, NUM11, C4_06140C_A, C4_06210C_A, C4_06430C_A, C4_06450W_A, CCJ1, C4_06680C_A, C4_06740C_A, C4_06770W_A, RVB1, C4_06840W_A, C4_06850C_A, C4_07060W_A, C4_07130W_A, C4_07200C_A, C4_07220C_A, C5_00030W_A,
C5_00040C_A, C5_00150C_A, C5_00170W_A, C5_00280C_A, C5_00310C_A, C5_00400C_A, C5_00510W_A, C5_00550C_A, DNF2, C5_00610C_A, C5_00790C_A, C5_00800C_A, C5_00820W_A, C5_00840W_A, C5_01070C_A, C5_01090C_A, PPR4, C5_01220W_A, C5_01230C_A, C5_01310W_A, C5_01430C_A, C5_01490C_A, C5_01540W_A, C5_01550C_A, C5_01560C_A,
C5_01590W_A, C5_01710C_A, C5_01870W_A, C5_01890W_A, C5_02010C_A, C5_02130W_A, C5_02280C_A, OPY1, C5_02500C_A, C5_02510C_A, C5_02590C_A, C5_02620C_A, C5_02660C_A, C5_02680W_A, C5_02780W_A, C5_02800C_A, RUT1, C5_03110C_A, C5_03120W_A, C5_03170C_A, C5_03210C_A, C5_03290C_A, C5_03430W_A, C5_03810C_A, C5_03870C_A,
C5_03920C_A, C5_03930C_A, C5_03950W_A, C5_03960W_A, C5_03970W_A, C5_03980W_A, C5_04290C_A, C5_04300C_A, C5_04340W_A, C5_04350C_A, C5_04380C_A, C5_04410C_A, C5_04420W_A, C5_04720C_A, C5_04860C_A, C5_04900C_A, C5_04910W_A, C5_04920C_A, C5_04980W_A, C5_05000C_A, C5_05200C_A, C5_05210W_A, C5_05360C_A, C5_05440C_A, C6_00170C_A,
C6_00260W_A, C6_00760W_A, C6_00770C_A, C6_00800C_A, C6_00810C_A, C6_00890W_A, C6_00920W_A, C6_00940C_A, AEP1, C6_01040C_A, C6_01090C_A, C6_01120C_A, C6_01340C_A, C6_01350W_A, C6_01450C_A, C6_01620W_A, C6_01890C_A, C6_01940W_A, C6_01980C_A, C6_02020C_A, SLM2, C6_02090C_A, C6_02140W_A, C6_02150C_A, C6_02160W_A,
C6_02200C_A, C6_02230W_A, C6_02280W_A, C6_02290C_A, C6_02330W_A, C6_02350C_A, C6_02370C_A, C6_02380W_A, C6_02420W_A, C6_02430W_A, C6_02460C_A, C6_02470W_A, C6_02480W_A, C6_02490C_A, C6_02620C_A, C6_02690C_A, C6_02790C_A, C6_02900C_A, C6_02930W_A, C6_02980C_A, C6_02990W_A, C6_03070C_A, C6_03090W_A, C6_03210C_A, C6_03220W_A,
C6_03300C_A, C6_03310W_A, C6_03380W_A, C6_03430C_A, C6_03440W_A, C6_03460W_A, C6_03470W_A, C6_03600C_A, C6_03730C_A, C6_03740W_A, C6_03800C_A, C6_03960W_A, C6_04050W_A, C6_04060W_A, C6_04140C_A, C6_04180W_A, C6_04250W_A, C6_04290W_A, C6_04400W_A, C6_04410C_A, C6_04530C_A, C7_00160C_A, C7_00350C_A, C7_00380W_A, C7_00630C_A,
C7_00760C_A, C7_00770W_A, C7_00780W_A, C7_00830C_A, C7_00910C_A, KEX1, C7_01000C_A, C7_01030C_A, C7_01100C_A, C7_01270C_A, C7_01500W_A, C7_01510W_A, C7_01570C_A, C7_01600W_A, C7_01650W_A, C7_01660C_A, C7_01690W_A, C7_01700W_A, C7_01910C_A, C7_02100W_A, C7_02120C_A, C7_02160W_A, C7_02340C_A, C7_02350C_A, C7_02460C_A,
LSM4, C7_02540W_A, C7_02670W_A, EPT1, DOA10, C7_03040W_A, C7_03050W_A, C7_03160W_A, C7_03200C_A, C7_03270W_A, C7_03280C_A, C7_03380W_A, C7_03400C_A, C7_03410C_A, C7_03480W_A, C7_03590C_A, SDD3, C7_03830C_A, C7_03850W_A, C7_03880C_A, C7_03890C_A, C7_04090C_A, C7_04150W_A, C7_04170W_A, C7_04200C_A,
C7_04240C_A, CAG1, CAK1, CAN2, CAN3, CAP1, CAS5, CAT2, CBK1, CBR1, CCC2, CCH1, CCN1, CCT2, CCT3, CCT5, CCT6, CCT7, CCT8, CDC12, CDC14, CDC20, CDC24, CDC3, CDC34,
CDC37, CDC39, CDC4, CDC46, CDC47, CDC54, CDC6, CDC60, CDG1, CDL1, CDR1, CDR11, CDR2, CDS1, CEF3, CEK1, CEK2, CEX1, CFL1, CFL11, CFL4, CGT1, CHK1, CHO2, CHR1,
CHS1, CHS2, CHS3, CHS4, CHS6, CHS8, CHT2, CIC1, CIT1, CKS1, CLA4, CLB2, CLG1, CLN3, CNH1, CNS1, CNT, COG4, COX11, COX15, COX17, COX9, CPH1, CPH2, CPP1,
CPR6, CRC1, CRG1, CRH11, CR_00290W_A, CR_00310C_A, CR_00350W_A, CR_00490W_A, CR_00570W_A, CR_00810W_A, CR_00840C_A, CAB3, CR_01260W_A, CR_01320C_A, CR_01370C_A, CR_01410C_A, GPI15, CR_01490C_A, CR_01510C_A, CR_01630C_A, ACU1, CR_01720W_A, CR_01780W_A, BIO3, CR_02030C_A,
CR_02100C_A, FRK1, CR_02270C_A, CR_02300C_A, CR_02390W_A, CR_02570C_A, ATG13, CR_03110W_A, CR_03250C_A, CR_03260W_A, CR_03350C_A, CR_03400W_A, CR_03430W_A, CR_03470W_A, CR_03660C_A, CR_03730C_A, CR_03760W_A, CR_03860C_A, CR_03870W_A, CR_03940W_A, CR_03980W_A, SEC63, CR_04110W_A, CR_04120C_A, CR_04140W_A,
CR_04160C_A, CR_04170W_A, CR_04240C_A, CR_04300W_A, CR_04450C_A, CR_04560C_A, CR_04580W_A, CR_04600W_A, CR_04680C_A, CR_04750W_A, CR_04830C_A, CR_04860C_A, CR_04870C_A, SAP155, CR_05150W_A, CR_05200C_A, CR_05330W_A, CR_05450C_A, CR_05540C_A, CR_05550C_A, MDM36, CR_05760C_A, CR_06040W_A, CR_06070W_A, CR_06090W_A,
CR_06100C_A, CR_06140W_A, CR_06270W_A, CR_06520C_A, CR_06530W_A, YBH3, CR_06580W_A, ICE2, CR_06650C_A, CR_06680C_A, CR_06770C_A, CR_06790C_A, CR_06930W_A, CR_07020W_A, CR_07120C_A, CR_07170W_A, CR_07190W_A, CR_07250C_A, CR_07320C_A, FUN30, CR_07660C_A, CR_07680C_A, CR_07690W_A, CR_07700W_A, DBP6,
CR_08260C_A, CR_08270W_A, CR_08280W_A, CR_08300C_A, CR_08420W_A, CR_08450C_A, CR_08480C_A, CR_08590W_A, CR_08640C_A, CR_08830W_A, SLP3, CR_09040W_A, CR_09110C_A, CR_09240C_A, CR_09310W_A, CR_09330C_A, UBC7, CR_09410W_A, CR_09440C_A, CR_09460C_A, CR_09500C_A, CR_09510C_A, CR_09530C_A, CR_09640C_A, CR_09740W_A,
CR_09800C_A, CR_09830W_A, GNP2, CR_09930W_A, CR_09990W_A, CR_10140W_A, CR_10280W_A, CR_10290C_A, CR_10380C_A, CR_10410C_A, CR_10470C_A, CR_10750C_A, CR_10810C_A, CR_10830C_A, CSI2, CSM3, CSP2, CST20, CTA4, CTA8, CTF1, CTN1, CTN3, CTR2, CUP1,
CUP2, CUP9, CWC22, CWH8, CYB5, CYC1, CYC3, CYM1, CYP1, CYS3, CYS4, CZF1, DAG7, DAL81, DAP1, DAP2, DBF4, DBP2, DBP3, DBP5, DBP7, DCK1, DCR1, DED1, DEF1,
DES1, DFG16, DFI1, DIP2, DIP5, DOG1, DOT4, DPB2, DPB4, DPP3, DRE2, DRS1, DUG3, DYN1, EAF3, ECE1, ECI1, ECM1, ECM17, ECM21, ECM22, ECM3, ECM331, ECM42, EFB1,
EFG1, EHD3, ELF1, EMP70, ENA2, ENA21, ENP1, ENP2, EPL1, ERB1, ERF1, ERG1, ERG10, ERG11, ERG12, ERG13, ERG2, ERG24, ERG25, ERG251, ERG26, ERG27, ERG3, ERG5, ERG6,
ERG9, ERO1, ERP5, ERV1, ERV46, ESC4, EST1, EXG2, EXO1, FAA2-3, FAA21, FAA4, FAD2, FAD3, FAL1, FAR1, FAS1, FAS2, FAT1, FAV1, FAV2, FCY21, FCY23, FEN1, FEN12,
FESUR1, FET33, FET34, FGR13, FGR15, FGR16, FGR23, FGR44, FGR47, FKH2, FLC1, FLC2, FLC3, FLO8, FLO9, FOX2, FOX3, FRE10, FRE9, FRP1, FRP2, FRP3, FRP6, FRS1, FRS2,
FTH1, FTH2, FUM12, FUN12, FUN31, FZO1, GAC2, GAL1, GAL10, GAP4, GAR1, GCD11, GCD2, GCD6, GCN1, GCN20, GCR3, GCS1, GCV1, GCV2, GCV3, GDA1, GDE1, GDH2, GDS1,
GEF2, GFA1, GIG1, GIM5, GIN1, GIN4, GIR2, GIS2, GIT2, GIT3, GLC7, GLG2, GLN1, GLN3, GLN4, GLX3, GNA1, GPD1, GPH1, GPI1, GPI13, GPI7, GPI8, GPR1, GPX2,
GPX3, GRF10, GRP2, GRR1, GRX3, GSC1, GSG1, GSY1, GUA1, GUK1, GUS1, GUT1, GUT2, GZF3, HAC1, HAK1, HAL9, HAP41, HAP43, HAP5, HAS1, HBR1, HBR3, HCA4, HCH1,
HCM1, HCR1, HDA1, HEM1, HEM13, HEM3, HEX3, HGC1, HGH1, HGT1, HGT20, HGT4, HIP1, HIT1, HLJ1, HMG1, HMS1, HMT1, HMX1, HNM1, BIO5, HOG1, HOL4, HOS2, HOS3,
HPC2, HPT1, HRR25, HSE1, HSL1, HSP104, HSP21, HSP31, HSP60, HSP70, HSP78, HSP90, HST1, HST3, HST7, HTS1, HUT1, HWP1, HYM1, HYR1, HYR4, ICL1, IDI1, IFE2, IFF4,
IFM1, IHD1, ILS1, IMH3, IML1, INN1, INO1, INO2, INT1, IPK1, IPK2, IPT1, IRA2, IRE1, IRO1, ISA1, ISA2, ISU1, ISW2, ITR1, JEM1, JIP5, KAR2, KEX2, KGD1,
KGD2, KIC1, KIP2, KIP3, KIP4, KIS2, KRE1, KRE30, KRE6, KRE9, KRR1, KRS1, KSP1, KTI12, LAB5, LAC1, LAG1, LCB2, LEA1, LEU3, LEU5, LHP1, LHS1, LIG1, LMO1,
LRG1, LSP1, LTE1, LTV1, MAK16, MAK21, MAK5, MAL31, MAS2, MCA1, MCD1, MCD4, MCM2, MCM3, MCM6, MDG1, MDJ1, MDM34, MDR1, MEA1, MED14, MED15, MED16, MEP1, MET1,
MET10, MET14, MET15, MET16, MET2, MET3, MET4, MET6, MEU1, MEX67, MFG1, MGE1, MHP1, MIA40, MIF2, MIR1, MIS11, MIS12, MIT1, MLH1, MLS1, MMS22, MNN11, MNN13, MNN14,
MNN2, MNN21, MNN9, MNT1, MNT2, MOB2, MP65, MPH1, MPP10, C5_01700W_A, MPS1, MPT5, MRP17, MRP20, MRP7, MRPL10, MRPL37, MRPL40, MRPL6, MRPL8, MRPS9, MRS4, MRT4, MRV2, MRV4,
MRV5, MRV8, MSB1, MSB2, MSI3, MSN5, MSO1, MSS11, MSS116, MSS4, MSS51, MSU1, MSW1, MTG1, MTLALPHA1, MTM1, MTO1, MTR10, MTS1, MUP1, MVD, MYO2, NAB3, NAG3, NAG4,
NAM7, NAN1, NAP1, NAR1, NAT4, NBP35, NCE103, NCP1, NDE1, NDT80, NEP1, NHP2, NIP1, NIP7, NMA111, NMD3, NMD5, NOC2, NOC4, NOG1, NOG2, NOP1, NOP10, NOP13, NOP14,
NOP15, NOP4, NOP5, NOP8, NOT3, NOT4, NOT5, NPL3, NPL4, NPL6, NRM1, NRP1, NSA1, NSA2, NTH1, NUP, NUP60, NUP84, OFD1, OGG1, OLE1, OPI1, OPT1, OPT2, OPT3,
OPT4, OPT6, OPT8, OPY2, ORM1, OSM1, OSM2, PAM17, PAM18, PAN1, PAN6, PAPALPHA, PBP2, PBS2, PCK1, PCL1, PCL2, PDC12, PDC2, PDE1, PDR17, PDS5, PDX3, PEA2, PEL1,
PES1, PET127, PET9, PEX1, PEX11, PEX13, PEX14, PEX22, PEX4, PEX5, PEX6, PEX7, PGA13, PGA18, PGA23, PGA33, PGA34, PGA4, PGA45, PGA48, PGA54, PGA55, PGA56, PGA59, PGA6,
PGA62, PGA63, PGA7, PGM2, PHA2, PHM7, PHO13, PHO4, PHO8, PHO86, PHO88, PHO89, PHO91, PHR1, PHR3, PIF1, PIM1, PIN3, PIN4, PKC1, PLB3, PLD1, PMA1, PMC1, PMM1,
PMR1, PMS1, PMT5, PMT6, POL1, POL2, POL3, POL32, POL5, POP2, POR1, POT1, POX1, POX1-3, PPR1, PPT1, PPZ1, PRA1, PRB1, PRN1, PRN3, PRN4, PRP39, PRR2, PRS5,
PRT1, PSP1, PTC2, PTH2, PTK2, PTP2, PTP3, PTR22, PUF3, PUS7, PUT1, PWP1, PWP2, PXA1, PXA2, PXP2, QDR2, RAC1, RAD14, RAD16, RAD23, RAD32, RAD52, RAD6, RAP1,
RAS1, RAS2, RAT1, RAX1, RAX2, RBD1, RBF1, RBK1, RBT1, RBT4, RBT5, RFC3, RCY1, RDH54, REI1, REP1, REX3, RFC2, RFC4, RFG1, RFX1, RFX2, RGD1, RGD3, RGT1,
RHB1, RHD2, RHD3, RHO1, RHO2, RIB1, RIM101, RIM11, RIM21, RIO2, RIX7, RLI1, RLM1, RLP24, RMS1, RMT2, RNR1, RNR21, RNR22, RNR3, ROA1, ROB1, ROD1, ROM2, ROT1,
RPA12, RPA135, RPA190, RPA34, RPB8, RPC19, RPC40, RPC53, RPF1, RPF2, RPG1A, RPL11, RPL12, RPL13, RPL14, RPL17B, RPL18, RPL20B, RPL21A, RPL24A, RPL25, RPL27A, RPL29, RPL30, RPL35,
RPL37B, RPL38, RPL40B, RPL43A, RPL4B, RPL5, RPL6, RPL7, RPL82, RPL8B, RPL9B, RPM2, RPN4, RPO21, RPO26, RPO41, RPP0, RPP1A, RPP1B, RPP2A, RPP2B, RPS1, RPS10, RPS12, RPS13,
RPS14B, RPS15, RPS16A, RPS18, RPS19A, RPS21, RPS21B, RPS22A, RPS23A, RPS24, RPS25B, RPS26A, RPS27, RPS27A, RPS28B, RPS3, RPS42, RPS4A, RPS5, RPS6A, RPS7A, RPS8A, RPS9B, RRN11, RRN3,
RRP6, RRP9, RRS1, RSM22, RSR1, RVB2, SAC1, SAC7, SAH1, SAM2, SAM50, SAP5, SAS10, SAS2, SBA1, SBP1, SCH9, SCO1, SCS7, SCT2, SDA1, SDH12, SDH4, SDS24, SEC14,
SEC62, SEC9, SEF1, SEO1, SEP7, SER2, SER33, SES1, SET2, SET3, SFC1, SFH5, SFL1, SFL2, SFU1, SGD1, SGS1, SGT1, SGT2, SHE3, SHM1, SHM2, SIK1, SIM1, SIN3,
SIR2, SIS1, SIT1, SIZ1, SKN1, SKN7, SKO1, SLC1, SLD1, SLD5, SLN1, SLP2, SLR1, SLY41, SMC4, SMC5, SMC6, SMI1, SMI1B, SMM1, SMP3, SNO1, SNT1, SOD1, SOD5,
SOD6, SOG2, SOK1, SPB1, SPB4, SPE2, SPE3, SPF1, SPL1, SPO7, SPO75, SPT20, SPT23, SRB1, SRD1, SRP101, SRP40, SRP54, SSA2, SSB1, SSC1, SSF1, SSH1, SSK1, SSK2,
SSN6, SSO2, SSR1, SSU81, SSZ1, STB3, STD1, STE11, STE13, STE23, STI1, STP2, SUA71, SUC1, SUI1, SUI2, SUI3, SUL2, SUN41, SUP35, SUR2, SUR7, SUV3, SVF1, SWC4,
SWD2, SWE1, SWI4, SWI6, SYG1, SYN8, SYS3, TCC1, TCO89, TCP1, TEC1, TES15, THR1, TIF, TIF11, TIF3, TIF34, TIF35, TIF4631, TIF5, TIM10, TIM13, TIM17, TIM23, TIM44,
TIM50, TIM54, TIM9, TIP120, TIP20, TLO34, TOM20, TOM40, TOM6, TOM7, TOM70, TOP1, TOP2, TOS1, TOS4, TPD3, TPI1, TPK1, TRM2, TRR1, TRS20, TRX1, TRY3, TRY4, TRY5,
TSR1, TUB1, TUF1, TUP1, TUS1, TYR1, TYS1, UAP1, UBC4, UBI3, UBI4, UBP1, UBP6, UBR1, UEC1, UGA1, UGA3, UGA33, UGA6, UGP1, UME6, UPC2, URA1, URA2, URA3,
URA4, URA7, URK1, UTP13, UTP15, UTP18, UTP20, UTP21, UTP22, UTP4, UTP5, UTP8, UTP9, UTR2, VAC8, VAN1, VAS1, VID21, VPS1, VPS21, VPS27, VRG4, VRP1, VTC4, WAL1,
WHI3, WOR2, WOR3, WOR4, WRS1, WSC1, WSC2, YAH1, YBL053, YCK2, YDJ1, YHB1, YHB5, YHM1, YKE2, YMC1, YML6, YMX6, YNK1, YOR1, YOX1, YPS7, YRB1, YST1, YTH1,
YTM1, ZCF14, ZCF15, ZCF16, ZCF17, ZCF2, ZCF20, ZCF23, ZCF25, ZCF27, ZCF28, ZCF31, ZCF32, ZCF35, ZCF7, ZDS1, ZFU2, ZPR1, ZRT101, ZUO1, tP(UGG)5

RNA-seq analysis - WT vs TF Deletion (indirect evidence; PMID 38091321). Strain CAY11942. Condition: Grown overnight in YPD at 30°C. Overnight cultures were diluted 1:30 into Spider medium and grown at 37°C for 6 h. Transcription factor gene deletion. Genes negatively regulated (1870):
AAT21, ABC1, ABD1, ABG1, ABP1, ACB1, ACO2, ACT1, ADAEC, ADH2, ADH3, ADP1, AFG1, AGT1, AHP1, AKL1, ALD6, ALK2, ALK8, ALS2, ALS4, ALS9, AMO1, AMO2, AMS1,
ANB1, AOX1, AOX2, APC1, APE2, APE3, APL5, APM4, APR1, AQY1, ARA1, ARC18, ARC35, ARC40, ARE2, ARG2, ARG5,6, ARL3, ARO1, ARO3, ARO8, ARP2, ARP3, ASH1, ASK1,
ASR1, ASR2, ASR3, ATC1, ATF1, ATG9, ATM1, ATO10, ATP3, ATP4, ATP5, ATP7, ATS1, AUT7, AVT4, AXL1, BAT21, BAT22, BCY1, BDF1, BET2, BET4, BIG1, BIO2, BIO32,
BLM3, BMT3, BMT4, BMT7, BMT8, BMT9, BPH1, BRO1, BUD2, BUD31, BUL4, C1_00020C_A, C1_00030C_A, C1_00310W_A, C1_00320W_A, C1_00370W_A, C1_00470C_A, C1_00520W_A, C1_00580W_A, C1_00630W_A, C1_00760W_A, C1_00860W_A, C1_00970W_A, ORC6, TSC13,
KRP1, C1_01080W_A, C1_01090C_A, GAC1, C1_01150C_A, C1_01220C_A, C1_01300W_A, C1_01360C_A, C1_01460W_A, C1_01490W_A, C1_01540W_A, C1_01610C_A, C1_01630W_A, C1_01720C_A, C1_01750W_A, C1_01820C_A, C1_01840C_A, C1_01850C_A, C1_01900C_A, C1_01910W_A, C1_01930W_A, C1_02060W_A, C1_02100W_A, C1_02160W_A, ATG5,
C1_02220C_A, C1_02320C_A, C1_02450C_A, C1_02500W_A, C1_02510W_A, C1_02740C_A, C1_02770W_A, C1_02780W_A, C1_02830W_A, C1_02900C_A, C1_02950W_A, C1_02960C_A, C1_02970W_A, C1_03040W_A, TCB3, C1_03120W_A, C1_03140W_A, C1_03150C_A, C1_03240W_A, C1_03260W_A, C1_03280W_A, C1_03400W_A, C1_03410W_A, C1_03430W_A, SIP3,
C1_03460C_A, C1_03510C_A, C1_03660W_A, C1_03690W_A, C1_03750W_A, C1_03840W_A, C1_03940W_A, C1_04030W_A, C1_04120C_A, C1_04150C_A, C1_04160C_A, C1_04180W_A, C1_04270C_A, C1_04340C_A, C1_04350C_A, C1_04430C_A, C1_04440W_A, C1_04470C_A, C1_04560W_A, C1_04700C_A, C1_04860W_A, C1_04940C_A, C1_04960C_A, C1_05010C_A, C1_05120W_A,
